A biotransformation pathway from the EAWAG-BBD package
Polycyclic aromatic hydrocarbons (PAHs), such as phenanthrene are commonly found as pollutants in soils, estuarine waters and sediments, and other terrestrial and aquatic sites. Phenanthrene has been shown to be toxic to marine diatoms,gastropods, mussels, crustaceans, and fish. Besides the bacterial metabolic pathways of phenanthrene , fungi can also metabolize phenanthrene. Nonligninolytic (i.e., high-N) cultures of Phanerochaete chrysosporium fit the typical eukaryotic pattern. They metabolize phenanthrene to trans-dihydrodiols and phenanthrene conjugates. Phenanthrene trans-9,10- and trans-3,4-dihydrodiols are formed by the successive activities of monooxygenases and epoxide hydrolases. The regiospecificity of P. chrysosporium differs from that of Cunninghamell elegans, which principally produces the trans-1,2- dihydrodiol with smaller amounts of the trans-3,4-dihydrodiol. There was no metabolism at 9, 10- positions ("K-region") of phenanthrene as evidenced by the failure to detect trans-9,10-dihydrodiols. The three phenanthrols were most likely produced either by dehydration of the trans-dihydrodiols or by rearrangement of the postulated arene oxides (reactions: A, B, J, K, C and D). Similarly, in Cunninghamell elegans, 1-phenanthrol was produced via dehydration of the corresponing trans-1,2-dihydrodiols (reaction I). The novel 9-phenanthryl-beta -D-glucopyranoside produced by P. chrysosporium differs from the 1-phenanthryl-beta- D-glucopyranoside produced by C. elegans. Those conjugates may be considered detoxification products of phenanthrene. Unlike nonligninolytic Phanerochaete chrysosporium, ligninolytic Phanerochaete chrysosporium does not accumulate trans-dihydrodiols and phenanthrols ([http://www.ncbi.nlm.nih.gov/pubmed/1622259|Hammel KE, et al., 1992]). It gives 2,2`-diphenic acid (DPA) as a major fate of phenanthrene by 9,10-oxidation and ring cleavage (reactions E and F). These two reactions could involve multiple steps. However, no intermediates were reported so far. The oxidation of phenanthrene-9,10-quinone (PQ) to DPA involves both fungal and abiotic mechanisms, and is unaffected by the level of nitrogen added. Phenanthrene degradation by ligninolytic P. chrysosporium involves both ligninolytic and nonligninolytic enzymes and is not initiated by a classical microsomal cytochrome P-450. In reaction H, 2,2`-biphenyldimethanol occurred as a minor phenanthrene metabolite which was probably a reduction product of DPA. Both phenanthrene and PQ could be mineralized to similar extents by this kind of fungus. For reaction G, it is likely that some DPA formed from phenanthrene and PQ was further degraded, but it remains uncertain whether DPA is an obligatory intermediate in phenanthrene. Metabolism of phenanthrene by Phanerochaete chrysosporium, A.quadruplicatum PR-6, and S. flavovirens all produce phenanthrene trans-9S,10S-dihydrodiol as the predominant metabolite. However, the cytochrome P-450 and epoxide hydrolase of P. ostreatus, C. elegans, and S. racemosum favor the stereoselective formation of phenanthrene trans-9R,10R-dihydrodiol.

Pathway: Phenanthrene (fungal 9S,10S) (enviPath, EAWAG-BBD).